5beta-Pregnane-3,20-dione (cpd03260) in ModelSEED biochemistry

formula C21H32O2, charge 0, mass 316.0; SMILES CC(=O)[C@H]1CC[C@H]2[C@@H]3CC[C@@H]4CC(=O)CC[C@]4(C)[C@H]3CC[C@]12C; InChIKey XMRPGKVKISIQBV-XWOJZHJZSA-N

Synonyms: (5BETA)-PREGNANE-3,20-DIONE; 3,20-pregnanedione; 5-beta-pregnan-3,20 dione; 5beta-dihydroprogesterone; 5beta-pregnan-3,20 dione; 5beta-pregnan-3,20-dione

KEGG C05479; MetaCyc CPD-5962; ChEBI 30154

Formed in:
- NADPH + H+ + Progesterone <=> NADP + 5beta-Pregnane-3,20-dione (rxn01588, EC 1.3.1.-, 1.3.1.3)
- NAD + 3alpha-Hydroxy-5beta-pregnane-20-one <=> NADH + H+ + 5beta-Pregnane-3,20-dione (rxn03314, EC 1.1.1.50)
- NADP + 3alpha-Hydroxy-5beta-pregnane-20-one <=> NADPH + H+ + 5beta-Pregnane-3,20-dione (rxn03315, EC 1.1.1.50)
- NADP + 3beta-Hydroxy-5beta-pregnane-20-one <=> NADPH + H+ + 5beta-Pregnane-3,20-dione (rxn04141, EC 1.1.1.277)
- NADP + 20alpha-hydroxy-5beta-pregnan-3-one <=> NADPH + H+ + 5beta-Pregnane-3,20-dione (rxn51495)
Consumed in:
- 5beta-Pregnane-3,20-dione + A <=> Progesterone + AH2 (rxn06132, EC 1.3.99.6)